Relations of Homo sapiens NRXN3 in Comparative Toxicogenomics Database, through Pathway Commons
Pathway Commons computed the links between genes from records about chemicals. Many just mean that two genes share a chemical or a treatment in the cited papers.

NRXN3 has its expression controlled by NOG [PMID 27188386].
NRXN3 has its state changed by ABCB1 [PMID 25728017, 28903495]; ALAD [PMID 16341691, 19515364, 20510440, 28903495, 30025905, 30081045]; ALDH2 [PMID 28212632, 28903495]; BACH1 [PMID 28903495, 36096218]; GCLM [PMID 25728017, 28903495]; GSTT1 [PMID 25728017, 28903495]; HECTD4 [PMID 28212632, 28903495]; MT2A [PMID 22005883, 28903495]; MYL2 [PMID 28212632, 28903495]; SLC11A2 [PMID 25483413, 28903495]; SLC4A7 [PMID 17687451, 28903495]; STIM1 [PMID 24953315, 28903495]; TRPC1 [PMID 24953315, 28903495]; VDR [PMID 19515364, 20692022, 23433214, 28903495].
NRXN3 is affected by 17beta-estradiol [PMID 20660070]; 17beta-hydroxy-5alpha-androstan-3-one [PMID 29581250]; 4,4'-sulfonyldiphenol [PMID 31601247]; Aflatoxin B2 alpha [PMID 30157460]; Arsenic Trioxide [PMID 26705709]; CGP 52608 [PMID 28238834]; Copper [PMID 31162603]; Dasatinib [PMID 20579391]; O-methyleugenol [PMID 32234424]; Resveratrol [PMID 23557933]; aflatoxin B1 [PMID 27153756, 30157460, 32234424]; all-trans-retinoic acid [PMID 21934132, 23830798]; aristolochic acid A [PMID 33212167]; benzo[a]pyrene [PMID 22316170, 27901495, 30157460]; bisphenol A [PMID 29275510, 30816183, 31601247, 32156529]; butanal [PMID 26079696]; carbamazepine [PMID 25979313]; chelator [PMID 31162603]; cisplatin [PMID 27392435]; dorsomorphin [PMID 27188386]; doxorubicin [PMID 30031762, 36227756]; fulvestrant [PMID 31601247]; lead(0) [PMID 28903495]; mercury dibromide [PMID 26272509, 27188386]; methylmercury chloride [PMID 28001369].
NRXN3 is affected by nickel atom [PMID 25583101]; p-chloromercuribenzoic acid [PMID 26272509, 27188386]; paracetamol [PMID 29067470]; potassium chromate [PMID 22714537]; progesterone [PMID 20660070, 21540246]; silicon dioxide [PMID 23806026]; sodium arsenite [PMID 28589171]; succimer [PMID 26378955]; sulforaphane [PMID 31838189]; testosterone [PMID 33359661]; theophylline [PMID 16083514]; trichostatin A [PMID 24935251, 26272509]; triclosan [PMID 30510588]; valproic acid [PMID 23179753, 24935251, 25192806, 25979313, 27188386, 28001369 and 1 more]; vorinostat [PMID 26272509, 27188386].
NRXN3 is in a complex with RORA.